Salb-GEM: Carbon fixation
Organism: Streptomyces albus J1074
1 reaction and 1 gene.
The model file names no subsystems; reactions are grouped by the subsystem or pathway that their identifiers have in BiGG, VMH, KEGG or MetaCyc, so a group may be only a fragment of its pathway.

1. Phosphoric-monoester hydrolases, EC 3.1.3.11
   H2O + Sedoheptulose 1,7-bisphosphate -> Phosphate + Sedoheptulose 7-phosphate  (cytoplasm)
   Genes: XNR_4139
   Note: Included by getModelFromHomology